A biochemical reaction

[Equation]
2-Dehydro-3-deoxy-D-gluconate + NAD+ <=> (4S)-4,6-Dihydroxy-2,5-dioxohexanoate + NADH + H+

[Compounds]
* NAD+ (C00003, C21H28N7O14P2)
* NADH (C00004, C21H29N7O14P2)
* H+ (C00080, H)
* 2-Dehydro-3-deoxy-D-gluconate (C00204, C6H10O6)
* (4S)-4,6-Dihydroxy-2,5-dioxohexanoate (C04349, C6H8O6)

[Substrate-product pairs]
* NAD+ / NADH (RC00001)
* 2-Dehydro-3-deoxy-D-gluconate / (4S)-4,6-Dihydroxy-2,5-dioxohexanoate (RC00089)

[Pathways]
* Pentose and glucuronate interconversions (map00040)
* Metabolic pathways (map01100)
* Microbial metabolism in diverse environments (map01120)

Name of this reaction: 2-dehydro-3-deoxy-D-gluconate:NAD+ 5-oxidoreductase
KEGG reaction R01542

[Enzymes]
* 2-deoxy-D-gluconate 3-dehydrogenase (EC 1.1.1.125)
* 2-dehydro-3-deoxy-D-gluconate 5-dehydrogenase (EC 1.1.1.127)

[Orthologs]
* 2-dehydro-3-deoxy-D-gluconate 5-dehydrogenase (kduD, K00065): E. coli kduD

[Cross-references]
* RHEA: 24235
